Organism: Pseudomonas syringae pv. tomato (strain ATCC BAA-871 / DC3000)

Sub-pathway: XMP from xanthine
Step 1 of 1: Xanthine phosphoribosyltransferase, gene xpt (PSPTO_0112), UniProt Q88BA5, EC 2.4.2.22
  XMP + diphosphate = xanthine + 5-phospho-alpha-D-ribose 1-diphosphate [RHEA:10800]
  Location: Cytoplasm
  Evidence for the pathway: by sequence model

Pathway: XMP biosynthesis via salvage pathway (purine metabolism) in Pseudomonas syringae pv. tomato (strain ATCC BAA-871 / DC3000).
